Pathway figure: Characterization of the Oxazinomycin Biosynthetic Pathway Revealing the Key Role of a Nonheme Iron-Dependent Mono-oxygenase
Paper: Characterization of the Oxazinomycin Biosynthetic Pathway Revealing the Key Role of a Nonheme Iron-Dependent Mono-oxygenase. Daan Ren, et al. J Am Chem Soc. ;144(24):10968-10977. PMC9233086, F2

Caption: (A) Oxazinomycin biosynthetic gene clusters (ozm and its homolog min) identified in Streptomyces candidus and S. hygroscopicus, respectively. (B) Proposed biosynthetic pathway for oxazinomycin and the byproducts formed at different stages of the pathway.
